A biochemical reaction

Equation
tRNA queuine + Acceptor + H2O <=> Epoxyqueuosine in tRNA + Reduced acceptor

Compounds
  H2O (C00001, H2O)
  Acceptor (C00028)
  Reduced acceptor (C00030)
  tRNA queuine (C01978, C17H24N5O10P(C5H8O6PR)n(C5H8O6PR)n)
  Epoxyqueuosine in tRNA (C19647)

This reaction is queuosine34 in tRNA:acceptor oxidoreductase.
KEGG reaction R12500

Enzymes
  epoxyqueuosine reductase (EC 1.17.99.6)

Orthologs
  epoxyqueuosine reductase (queH, K09765)
  epoxyqueuosine reductase (queG, K18979): E. coli queG
